Protoporphyrin-IX biosynthesis in Saccharolobus solfataricus (strain ATCC 35092 / DSM 1617 / JCM 11322 / P2) (Sulfolobus solfataricus)

Class: Porphyrin-containing compound metabolism

Sub-pathway: 5-aminolevulinate from L-glutamyl-tRNA(Glu)
Step 1 of 2: Glutamyl-tRNA reductase, gene hemA (SSO0180), UniProt Q980U7, EC 1.2.1.70
  (S)-4-amino-5-oxopentanoate + tRNA(Glu) + NADP(+) = L-glutamyl-tRNA(Glu) + NADPH + H(+) [RHEA:12344]
  Function: Catalyzes the NADPH-dependent reduction of glutamyl-tRNA(Glu) to glutamate 1-semialdehyde (GSA).
  Evidence for the pathway: by sequence model
Step 2 of 2: Glutamate-1-semialdehyde 2,1-aminomutase, gene hemL (SSO0182), UniProt Q980U5, EC 5.4.3.8
  (S)-4-amino-5-oxopentanoate = 5-aminolevulinate [RHEA:14265] PMID:8973563
  Cofactors: pyridoxal 5'-phosphate
  Regulation: Inhibited by gabaculine.
  Location: Cytoplasm
  Evidence for the pathway: by sequence model

Sub-pathway: coproporphyrinogen-III from 5-aminolevulinate
Step 2 of 4: Probable porphobilinogen deaminase, gene hemC (SSO0183), UniProt Q980U4, EC 2.5.1.61
  4 porphobilinogen + H2O = hydroxymethylbilane + 4 NH4(+) [RHEA:13185]
  Cofactors: dipyrromethane
  Function: Tetrapolymerization of the monopyrrole PBG into the hydroxymethylbilane pre-uroporphyrinogen in several discrete steps.
  Evidence for the pathway: by sequence model
